Caption: TLS pathways for replication through 1-MeA. In the Polι/Polθ pathway, following nt insertion by Polι by Hoogsteen base pairing opposite 1-MeA, Polθ would extend synthesis; in the Polη pathway, this Pol would act alone at both the steps of TLS. TLS by Polι and Polη requires the noncatalytic and scaffolding role of Rev1. In the Polλ/Polζ pathway, following the insertion of T opposite 1-MeA by Polλ, Polζ would extend synthesis. In this pathway, Polλ’s scaffolding role would be additionally required for assembly with Polζ.
Paper: DNA polymerase λ promotes error-free replication through Watson–Crick impairing N1-methyl-deoxyadenosine adduct in conjunction with DNA polymerase ζ. Jung-Hoon Yoon, et al. J Biol Chem. 2021 Jul;297(1):100868. PMC8260881, F1
Pathway figure: DNA polymerase λ promotes error-free replication through Watson–Crick impairing N1-methyl-deoxyadenosine adduct in conjunction with DNA polymerase ζ
